GSK-3 in NMDAR-LTD
A pivotal role of GSK-3 in synaptic plasticity. Clarrisa A. Bradley, et al. Front Mol Neurosci. 2012;5:13. PMC3279748, F2

The role of GSK-3 in NMDAR-LTD. (A) Signaling pathways involved in the induction of NMDAR-LTD and the regulation of GSK-3β. (B) Signaling pathway by which NMDAR-LTP can inhibit NMDAR-LTD. (C) Potential downstream effectors of GSK-3β in NMDAR-LTD. (See text for details).

Candidate Homo sapiens genes, from OCR of the figure and alias matching: CASP3, BAD, CASP9, BAX, JAK2, RALA, RALB, STAT3, KLC2
